MINAR1 (Homo sapiens): relations recorded in Comparative Toxicogenomics Database

MINAR1 is affected by FR900359 [PMID 37730182]; aflatoxin B1 [PMID 27153756]; aristolochic acid A [PMID 33212167]; benzo[a]pyrene [PMID 27901495]; butanal [PMID 26079696]; calcitriol [PMID 16129123]; cisplatin [PMID 27594783]; cyclosporin A [PMID 27989131]; hydrogen peroxide [PMID 18951874]; methylisothiazolinone [PMID 31629900]; valproic acid [PMID 25979313, 29154799].